Text mining of the figure suggests these Homo sapiens genes: STAT3, BRAF, CDH2, YY1, PTEN, NOTCH1, EZH2, GSK3B, BACH1, GRK2, CTNNB1, HMGA2, ICAM1, MMP1, VCAM1, CXCR4

Caption: Downstream effectors and upstream regulatory pathways of RKIP. RKIP is an important regulator in a complex web of interactions. While it predominantly acts as a metastasis suppressor in the EMT pathways (Notch1, let-7, NF-κB), it also affects and is affected by pathways controlling apoptosis and cellular proliferation. (I) RKIP is the only physiological inhibitor of the Raf-1/MEK/ERK axis that binds directly to Raf-1, BRAF, or MEK (not shown) to prevent signal transduction to ERK and beyond. RKIP curtails MAPK-mediated cell proliferation through several mechanisms; for instance, it prevents ERK from repressing Aurora B kinase activity, leading to an active spindle checkpoint blockade of cell cycle reentry. (II) it inhibits the EMT-inducer Notch1 and its pro-EMT downstream targets N-cadherin, vimentin, and Snail. (III) Alternatively, it stabilizes GSK-3β and subsequently upregulates pro-EMT molecules such as Snail, Slug, cyclin-D1, and β-catenin. (IV) Among those described, the RKIP/Myc/LIN28/let-7/HMGA2/BACH1 axis (minimally shown) is systematically identified as a pathway controlling expression of a bone metastasis signature (BMS) consisting of OPN, CXCR4, and MMP1. RKIP activates let-7, which in turn inhibits HMGA2 and BACH1 from activating the BMS candidates just mentioned. (V) Phosphorylation of RKIP by PKC increases the former’s affinity for GRK-2, a negative regulator of GPCR signaling. Once bound to RKIP, GRK-2 is isolated from GPCRs, allowing enhanced GPCR signaling. (VI) Due to its ubiquity in human tissues, RKIP has been shown to downregulate the adhesion molecules ICAM-1 and VCAM-1 as well as MMPs responsible for mesenchymal transformation in diverse cell types. (VII) Transcriptional repression of RKIP occurs through binding of EZH2 as part of the PRC2 to the RKIP promoter. Post-transcriptional regulation of RKIP mRNA is governed by miR-27a and miR-224. (VIII) Metastatic tumor cells often exhibit a dysregulated NF-κB/Snail/YY1/PTEN/RKIP loop that drives metastatic transition. In the nonmalignant example of the loop, RKIP suppresses NF-κB activity through inhibition of IKK. Without RKIP, NF-κB is free to upregulate oncoproteins YY1 and Snail. Snail then downregulates total RKIP levels or inhibits PTEN and enhances PI3K/Akt pathway activity. (IX) RKIP inhibits STAT3 activation both directly by binding to STAT3 monomers and indirectly by preventing c-Src autophosphorylation.
Paper: A New Linkage between the Tumor Suppressor RKIP and Autophagy: Targeted Therapeutics. Yuhao Wang, et al. Crit Rev Oncog. 2018;23(5-6):281-305. PMC6370048, FIG. 2:
Pathway figure: Downstream effectors and upstream regulatory pathways of RKIP
